Reaction: glycine (MNXM29) [side 1] + L-phenylalanine (MNXM741664) [side 2] = glycine (MNXM29) [side 2] + L-phenylalanine (MNXM741664) [side 1]
Mass and charge balanced. Transport between compartments.

The same reaction in each source database:
- BiGG: Glycine [cytosol] + L-Phenylalanine [extracellular] = L-Phenylalanine [cytosol] + Glycine [extracellular]
- Rhea: L-phenylalanine(out) + glycine(in) = L-phenylalanine(in) + glycine(out)
- VMH: Glycine [extracellular] + L-phenylalanine [cytosol] => Glycine [cytosol] + L-phenylalanine [extracellular]

Names: Amino Acid-Polyamine-Organocation (APC)
EC numbers: 2.A.3.8.1
Source identifiers: BiGG r1548, Rhea 71047, VMH r1548
MetaNetX MNXR105508
